ZNF687: innate immunity interactions
Curated in InnateDB. Organism: Homo sapiens.

- EEB physically associates with ZNF687 (physical association). anti bait coimmunoprecipitation, epithelial cell, prostate gland, PMID 24457600